PLXNA2 (Homo sapiens): relations recorded in PhosphoSitePlus

PLXNA2 has its phosphorylation controlled by FYN [PMID 20190765, 25884760, 29091353].